Schematic diagram showing SCT’s pleiotropic actions on cell survival and synaptic plasticity
Involvement of Secretin in the Control of Cell Survival and Synaptic Plasticity in the Central Nervous System. Lei Wang, et al. Front Neurosci. 2020;14:387. PMC7218122, F1

Schematic diagram showing SCT’s pleiotropic actions on cell survival and synaptic plasticity. (A) SCT/SCTR signaling pathway that contributes to the cell survival and growth. (B) Bidirectional regulation of synaptic plasticity of SCT via different pre- and post-synaptic mechanisms.
